# 7alpha-hydroxy-5beta-cholestan-3-one:NADP+ delta4-oxidoreductase
KEGG reaction R04817

Equation
7alpha-Hydroxy-5beta-cholestan-3-one + NADP+ <=> 7alpha-Hydroxycholest-4-en-3-one + NADPH + H+

Compounds
  NADPH (C00005, C21H30N7O17P3)
  NADP+ (C00006, C21H29N7O17P3)
  H+ (C00080, H)
  7alpha-Hydroxy-5beta-cholestan-3-one (C05451, C27H46O2)
  7alpha-Hydroxycholest-4-en-3-one (C05455, C27H44O2)

Substrate-product pairs
  NADPH / NADP+ (RC00001)
  7alpha-Hydroxy-5beta-cholestan-3-one / 7alpha-Hydroxycholest-4-en-3-one (RC00145)

Pathways
  Primary bile acid biosynthesis (map00120)
  Metabolic pathways (map01100)

Modules
  Bile acid biosynthesis, cholesterol => cholate/chenodeoxycholate (M00104)

Enzymes
  Delta4-3-oxosteroid 5beta-reductase (EC 1.3.1.3)

Orthologs
  3-oxo-5-beta-steroid 4-dehydrogenase (AKR1D1, K00251): human AKR1D1
